Pathway: GMP biosynthesis
Organism: Campylobacter jejuni subsp. jejuni serotype O:6 (strain 81116 / NCTC 11828)

Class: Purine metabolism

Sub-pathway: GMP from XMP (L-Gln route)
Step 1 of 1: GMP synthase [glutamine-hydrolyzing], gene guaA (C8J_1191), UniProt A8FMV3, EC 6.3.5.2
  XMP + L-glutamine + ATP + H2O = GMP + L-glutamate + AMP + diphosphate + 2 H(+) [RHEA:11680]
  Function: Catalyzes the synthesis of GMP from XMP.
  Evidence for the pathway: by sequence model
